Reaction: dTDP-6-deoxy-L-mannose:NADP+ 4-oxidoreductase (3,5-epimerizing)
KEGG reaction R08935

## Equation
dTDP-L-rhamnose + NADP+ <=> dTDP-4-oxo-6-deoxy-D-glucose + NADPH + H+

## Compounds
* NADPH (C00005, C21H30N7O17P3)
* NADP+ (C00006, C21H29N7O17P3)
* H+ (C00080, H)
* dTDP-L-rhamnose (C03319, C16H26N2O15P2)
* dTDP-4-oxo-6-deoxy-D-glucose (C11907, C16H24N2O15P2)

## Substrate-product pairs
* NADPH / NADP+ (RC00001)
* dTDP-L-rhamnose / dTDP-4-oxo-6-deoxy-D-glucose (RC01014)

## Pathways
* Polyketide sugar unit biosynthesis (map00523)
* Biosynthesis of secondary metabolites (map01110)

## Enzymes
* (EC 1.1.1.-)

## Orthologs
* 3,5-epimerase/4-reductase (UER1, K12451): Arabidopsis NRS/ER

## Comment
* two-step reaction (see R06514+R02777)
